Pathway: pyridoxine 5'-phosphate biosynthesis
Organism: Escherichia coli O45:K1 (strain S88 / ExPEC)

Class: Cofactor biosynthesis

Sub-pathway: pyridoxine 5'-phosphate from D-erythrose 4-phosphate
Step 1 of 5: D-erythrose-4-phosphate dehydrogenase, gene epd (ECS88_3203), UniProt B7MMA9, EC 1.2.1.72
  D-erythrose 4-phosphate + NAD(+) + H2O = 4-phospho-D-erythronate + NADH + 2 H(+) [RHEA:12056]
  Location: Cytoplasm
  Function: Catalyzes the NAD-dependent conversion of D-erythrose 4-phosphate to 4-phosphoerythronate.
  Evidence for the pathway: by sequence model
Step 2 of 5: Erythronate-4-phosphate dehydrogenase, gene pdxB (ECS88_2468), UniProt B7MG84, EC 1.1.1.290
  4-phospho-D-erythronate + NAD(+) = (R)-3-hydroxy-2-oxo-4-phosphooxybutanoate + NADH + H(+) [RHEA:18829]
  Location: Cytoplasm
  Function: Catalyzes the oxidation of erythronate-4-phosphate to 3-hydroxy-2-oxo-4-phosphonooxybutanoate.
  Evidence for the pathway: by sequence model
Step 3 of 5: Phosphoserine aminotransferase, gene serC (ECS88_0935), UniProt B7MHL6, EC 2.6.1.52
  O-phospho-L-serine + 2-oxoglutarate = 3-phosphooxypyruvate + L-glutamate [RHEA:14329]
  4-(phosphooxy)-L-threonine + 2-oxoglutarate = (R)-3-hydroxy-2-oxo-4-phosphooxybutanoate + L-glutamate [RHEA:16573]
  Cofactors: pyridoxal 5'-phosphate
  Location: Cytoplasm
  Evidence for the pathway: by sequence model
